S-adenosylmethionine decarboxylase proenzyme (gene AMD1, UniProt P17707, HMDBP00420, locus 6q21); also called AdoMetDC, S-adenosylmethionine decarboxylase alpha chain, S-adenosylmethionine decarboxylase beta chain, SAMDC, SubName: Adenosylmethionine decarboxylase 1, isoform CRA_b, SubName: Putative uncharacterized protein DKFZp313L1234

Organism: Homo sapiens
EC: 4.1.1.50
General function: Involved in adenosylmethionine decarboxylase activity
Domains: SAM_decarbox (PF01536)

Reactions
S-Adenosylmethionine = (5-deoxy-5-adenosyl)(3-aminopropyl)-methylsulfonium salt + CO(2) (experimental data)
reaction R00178 (experimental data)

Pathways
Arginine and proline metabolism (map00330); Cystathionine Beta-Synthase Deficiency (SMP00177); Cysteine and methionine metabolism (map00270); Glycine N-methyltransferase Deficiency (SMP00222); Homocystinuria-megaloblastic anemia due to defect in cobalamin metabolism, cblG complementation type (SMP00570); Hypermethioninemia (SMP00341); Methionine Adenosyltransferase Deficiency (SMP00221); Methionine Metabolism (SMP00033); Methylenetetrahydrofolate Reductase Deficiency (MTHFRD) (SMP00340); S-Adenosylhomocysteine (SAH) Hydrolase Deficiency (SMP00214); S-adenosylmethioninamine biosynthesis; Spermidine and Spermine Biosynthesis (SMP00445)

Associated metabolites
S-Adenosylmethionine; 1,3-Diaminopropane (PMID 6798961); Spermine; Spermidine; Norspermidine; N1-Acetylspermine; Putrescine (PMID 17139284, 17016423); S-Adenosylmethioninamine; Pyruvic acid; Carbon dioxide; Hydrogen Ion

Gene Ontology
Biological process: small molecule metabolic process; spermidine biosynthetic process; spermine biosynthetic process; S-adenosylmethioninamine biosynthetic process
Cellular component: cytosol
Function: adenosylmethionine decarboxylase activity; carbon-carbon lyase activity; lyase activity; carboxy-lyase activity; catalytic activity
Molecular function: adenosylmethionine decarboxylase activity
Process: metabolic process; spermine biosynthetic process; cellular metabolic process; cellular amino acid and derivative metabolic process; cellular amino acid derivative metabolic process; spermidine biosynthetic process; cellular biogenic amine metabolic process; polyamine metabolic process; polyamine biosynthetic process

References
PMID 14574404, PMID 15489334, PMID 18669648, PMID 2460457, PMID 1917972, PMID 10574985, PMID 10029540, PMID 10378277, PMID 11583147